MSTO1 (Homo sapiens): relations recorded in Comparative Toxicogenomics Database
This database curates links between chemicals and genes. Its gene-to-gene pairs are inferred by rule, often only because both genes are linked to the same chemical, so the cited papers may not show a direct effect.

MSTO1 has its expression controlled by INS [PMID 28628672].
MSTO1 is affected by 14-Deoxy-11,12-didehydroandrographolide [PMID 22101062]; 17beta-estradiol [PMID 31614463]; 3-isobutyl-1-methyl-7H-xanthine [PMID 28628672]; 4,4'-sulfonyldiphenol [PMID 28628672]; CGP 52608 [PMID 28238834]; aflatoxin B1 [PMID 27153756]; avobenzone [PMID 31016361]; bisphenol A [PMID 29275510, 30248606, 33376534]; caffeine [PMID 35688186]; dexamethasone [PMID 28628672]; ethyl methanesulfonate [PMID 23649840]; hydrogen peroxide [PMID 21179406]; indometacin [PMID 28628672]; methotrexate [PMID 24449571]; paracetamol [PMID 21420995]; valproic acid [PMID 23179753].
MSTO1 is in a complex with RORA.